C6a-C8y:O6a+*-*+O7x:C2b+O6a-C8x+O6a; O1a-O7x:*-C8y:C2c-C8y
KEGG reaction class RC00981 (atom-type changes at the reaction centre, the different atoms and the matched atoms)

[Substrate-product pairs]
  Triacetate / Triacetate lactone

[Reactions]
  Triacetate lactone + H2O <=> Triacetate (R03702)
